Caption: Schematic diagram of amide amino acid metabolism (top), the Asp-family pathway (center), and the pathway of Lys catabolism (bottom). Dashed arrows with a “-” sign represent end-product feedback inhibition loops. GOGAT, Glu synthase; AAT, Asp aminotransferase; AS, Asn synthase; ASN, asparaginase; AK, Asp kinase; DHPS, dihydrodipicolinate synthase; HSD, homoserine dehydrogenase; LKR, Lys-ketoglutarate reductase; SDH, saccharopine dehydrogenase; 3-ASA, 3-aspartic semialdehyde; α-KG, α-ketoglutarate; α-AASA, α-amino adipic semialdehyde. Broken arrow at the bottom indicates several enzymatic steps leading to the production of acetyl-CoA. The enzymatic steps manipulated in this report (DHPS and LKR) are circled.
Paper: Lysine Metabolism Is Concurrently Regulated by Synthesis and Catabolism in Both Reproductive and Vegetative Tissues. Xiaohong Zhu, et al. Plant Physiol. 2004 May;135(1):129-136. PMC429340, Figure 1
Pathway figure: Schematic diagram of amide amino acid metabolism (top), the Asp-family pathway (center), and the pathway of Lys catabolism (bottom)
